# 2-Thiophenesulfonamide
KEGG compound C14764

Properties:
* Formula: C4H5NO2S2
* Exact mass: 162.9762
* Mol weight: 163.218

Cross-references:
* CAS: 6339-87-3
* PubChem: 17395762
* ChEBI: 79403
* PDB-CCD: EVJ[PDBj]
* NIKKAJI: J59.669H
